AKAP12
Type: protein
Organism: Homo sapiens
Identifier: Q02952
Protein name: A-kinase anchor protein 12

Curated causal relations that act on it:
1. ATR (Serine/threonine-protein kinase ATR) up-regulates the activity of AKAP12 by phosphorylation at Ser732 (TDGILAGsQEHDPGQ).
  Evidence (PMID 27683220; Homo sapiens): The expression of either ATR-KD or the addition of the ATR kinase inhibitor VE-821 to ATR-WT expressing cells caused AKAP12 to be retained within the cytoplasm. With UV damage, ATR phosphorylates AKAP12 at S732 which stimulates nuclear translocation of an AKAP12–ATR-pS435 complex that results in enhanced 5′ strand incision of NER.
2. CDK1 (Cyclin-dependent kinase 1) up-regulates the activity of AKAP12 by phosphorylation at Thr767 (ESFKRLVtPRKKSKS).
  Evidence (PMID 23063527; Homo sapiens, HEK-293 cell): Mass spectrometry, molecular, and cellular approaches show that CDK1/Cyclin B1 phosphorylates Gravin on threonine 766 to prime the recruitment of the polo-like kinase Plk1 at defined phases of mitosis.
3. CyclinB/CDK1 (complex: CDK1, CCNB1) up-regulates the activity of AKAP12 by phosphorylation at Thr767 (ESFKRLVtPRKKSKS).
  Evidence (PMID 23063527; Homo sapiens, HEK-293 cell): Mass spectrometry, molecular, and cellular approaches show that CDK1/Cyclin B1 phosphorylates Gravin on threonine 766 to prime the recruitment of the polo-like kinase Plk1 at defined phases of mitosis.
4. PRKACA (cAMP-dependent protein kinase catalytic subunit alpha) up-regulates the activity of AKAP12 by phosphorylation at Ser627 (KKRVRRPsESDKEDE), Ser696 (KKRARRGsSSDEEGG), Ser698 (RARRGSSsDEEGGPK), Ser772 (LVTPRKKsKSKLEEK).
  Evidence (PMID 14657015; in vitro): Following receptor activation, gravin binding to the receptor increases, a process dependent upon PKA-catalyzed phosphorylation of two canonical PKA sites (Ser696–698 and Ser772) located within the AKAP domain of gravin.